MNXR192213: maltose 1-epimerase

Reaction: D-maltose = alpha-maltose
Mass and charge balanced.
Compounds:
- D-maltose (MNXM1106000; chebi:17306), C12H22O11, charge 0, SMILES OC[C@H]1O[C@H](O[C@H]2[C@H](O)[C@@H](O)C(O)O[C@@H]2CO)[C@H](O)[C@@H](O)[C@@H]1O
- alpha-maltose (MNXM1106002; chebi:18167), C12H22O11, charge 0, SMILES OC[C@H]1O[C@H](O[C@H]2[C@H](O)[C@@H](O)[C@@H](O)O[C@@H]2CO)[C@H](O)[C@@H](O)[C@@H]1O
EC numbers: 5.1.3.21 (maltose epimerase)

The same reaction in each source database:
- ModelSEED rxn05067 (maltose 1-epimerase; R07319; maltose epimerase): alpha-Maltose = Maltose
